UDP-glucose 4-epimerase (gene GALE, UniProt Q14376, HMDBP00904, locus 1p36-p35); also called Galactowaldenase, UDP-galactose 4-epimerase

Organism: Homo sapiens
EC: 5.1.3.2, 5.1.3.7
General function: Involved in catalytic activity
Specific function: Catalyzes two distinct but analogous reactions: the epimerization of UDP-glucose to UDP-galactose and the epimerization of UDP-N-acetylglucosamine to UDP-N-acetylgalactosamine.
Domains: Epimerase (PF01370), Epimerase_Csub (PF13950)

Reactions:
Uridine diphosphate glucose = Uridine diphosphategalactose (experimental data; R00291)
dTDP-D-glucose = dTDP-D-galactose (experimental data; R02984)

Pathways:
Amino sugar and nucleotide sugar metabolism (map00520); Galactose Metabolism (SMP00043); Galactose metabolism (map00052); Galactosemia (SMP00182); Galactosemia II (GALK) (SMP00495); Galactosemia III (SMP00496); Nucleotide Sugars Metabolism (SMP00010)

Associated metabolites:
Uridine diphosphategalactose; Uridine diphosphate glucose (PMID 17139284, 17016423, 10592235); dTDP-D-galactose; dTDP-D-glucose; NAD; NADH

Gene Ontology:
Biological process: small molecule metabolic process; cellular metabolic process; galactose catabolic process
Cellular component: cytosol
Function: isomerase activity; racemase and epimerase activity; racemase and epimerase activity, acting on carbohydrates and derivatives; udp-glucose 4-epimerase activity; binding; catalytic activity; cofactor binding; coenzyme binding
Molecular function: coenzyme binding; UDP-glucose 4-epimerase activity; nucleotide binding
Process: primary metabolic process; metabolic process; hexose metabolic process; monosaccharide metabolic process; alcohol metabolic process; small molecule metabolic process; carbohydrate metabolic process; galactose metabolic process; cellular metabolic process

References:
PMID 15489334, PMID 16710414, PMID 8593531, PMID 9538513, PMID 15175331, PMID 10801319, PMID 11279193, PMID 9326324, PMID 9973283, PMID 11117433, PMID 11903335, PMID 16302980, PMID 16301867, PMID 15639193